MNXR123262: reaction in the MetaNetX namespace

Reaction: a peptidoglycan internal segment with (L-alanyl-gamma-D-glutamyl-meso-2,6-diaminopimelate) tripeptide + a peptidoglycan internal segment with (L-alanyl-gamma-D-glutamyl-meso-2,6-diaminopimeloyl-D-alanine) tetrapeptide = a peptidoglycan internal segment with L,D cross links (meso-diaminopimelate containing) + H2O
Mass and charge balanced.
Compounds:
- a peptidoglycan internal segment with (L-alanyl-gamma-D-glutamyl-meso-2,6-diaminopimelate) tripeptide (MNXM1133943; metacycM:A-PEPTIDOGLYCAN-MDAP-TRIPEPTIDE), C34H52N6O20*2, charge -2, SMILES [*]O[C@@H]1O[C@H](CO)[C@@H](O[C@@H]2O[C@H](CO)[C@@H](O[*])[C@H](O)[C@H]2NC(C)=O)[C@H](O[C@H](C)C(=O)N[C@@H](C)C(=O)N[C@H](CCC(=O)N[C@@H](CCC[C@@H]([NH3+])C(=O)[O-])C(=O)[O-])C(=O)[O-])[C@H]1NC(C)=O
- a peptidoglycan internal segment with (L-alanyl-gamma-D-glutamyl-meso-2,6-diaminopimeloyl-D-alanine) tetrapeptide (MNXM1562756; metacycM:CPD-24859), C37H57N7O21*2, charge -2, SMILES [*]O[C@@H]1O[C@H](CO)[C@@H](O[C@@H]2O[C@H](CO)[C@@H](O[*])[C@H](O)[C@H]2NC(C)=O)[C@H](O[C@H](C)C(=O)N[C@@H](C)C(=O)N[C@H](CCC(=O)N[C@@H](CCC[C@@H]([NH3+])C(=O)[O-])C(=O)N[C@H](C)C(=O)[O-])C(=O)[O-])[C@H]1NC(C)=O
- a peptidoglycan internal segment with L,D cross links (meso-diaminopimelate containing) (MNXM727608; metacycM:CPD0-1185), C71H107N13O40*4, charge -4, SMILES [*]O[C@@H]1O[C@H](CO)[C@@H](O[C@@H]2O[C@H](CO)[C@@H](O[*])[C@H](O)[C@H]2NC(C)=O)[C@H](O[C@H](C)C(=O)N[C@@H](C)C(=O)N[C@H](CCC(=O)N[C@@H](CCC[C@@H](NC(=O)[C@H](CCC[C@@H]([NH3+])C(=O)[O-])NC(=O)CC[C@@H](NC(=O)[C@H](C)NC(=O)[C@@H](C)O[C@@H]2[C@@H](NC(C)=O)[C@H](O[*])O[C@H](CO)[C@H]2O[C@@H]2O[C@H](CO)[C@@H](O[*])[C@H](O)[C@H]2NC(C)=O)C(=O)[O-])C(=O)[O-])C(=O)N[C@H](C)C(=O)[O-])C(=O)[O-])[C@H]1NC(C)=O
- H2O (WATER; mnx:WATER), H2O, charge 0, SMILES [H]O[H]
EC numbers: 3.4

The same reaction in each source database:
- MetaCyc RXN0-5407: a peptidoglycan internal segment with L,D cross links (meso-diaminopimelate containing) + H2O => a peptidoglycan internal segment with (L-alanyl-gamma-D-glutamyl-meso-2,6-diaminopimelate) tripeptide + a peptidoglycan internal segment with (L-alanyl-gamma-D-glutamyl-meso-2,6-diaminopimeloyl-D-alanine) tetrapeptide
